One subsystem of iG2583_1286, a genome-scale metabolic model of Escherichia coli O55:H7 str. CB9615: 14 reactions and 14 genes.

reaction | equation | compartment | EC | gene rule | PMID
D-serine dehydrogenase | NADP+ + D-Serine ⇌ 2-Aminomalonate semialdehyde + H+ + NADPH | cytosol | - | ydfG | -
L-serine dehydrogenase | NADP+ + L-Serine ⇌ 2-Aminomalonate semialdehyde + H+ + NADPH | cytosol | 1.1.1.276 | ydfG | -
Glycerate kinase | ATP + (R)-Glycerate → D-Glycerate 2-phosphate + ADP + H+ | cytosol | 2.7.1.31, 2.7.1.165 | garK | -
N-methyltryptophan oxidase | N-Methyltryptophan + H2O + O2 → Formaldehyde + Hydrogen peroxide + L-Tryptophan | cytosol | 1.5.3.2 | solA | -
Phosphoglycerate dehydrogenase | 3-Phospho-D-glycerate + NAD+ → 3-Phosphohydroxypyruvate + H+ + NADH | cytosol | 1.1.1.95 | serA | -
Phosphoserine transaminase | 3-Phosphohydroxypyruvate + L-Glutamate → 2-Oxoglutarate + O-Phospho-L-serine | cytosol | 2.6.1.52 | serC | -
Phosphoserine phosphatase (L-serine) | H2O + O-Phospho-L-serine → Phosphate + L-Serine | cytosol | 3.1.3.3 | serB | -
Glycine hydroxymethyltransferase, reversible | L-Serine + 5,6,7,8-Tetrahydrofolate ⇌ Glycine + H2O + 5,10-Methylenetetrahydrofolate | cytosol | 2.1.2.1 | glyA | -
Glycine C-acetyltransferase | Acetyl-CoA + Glycine ⇌ L-2-Amino-3-oxobutanoate + CoA | cytosol | 2.3.1.29, 2.3.1.37 | kbl | -
L-serine deaminase | L-Serine → Ammonium + Pyruvate | cytosol | 4.3.1.15, 4.3.1.19, 4.3.1.17 | sdaB or sdaA or sdaA or tnaA | -
Phospho-L-serine phosphatase (periplasmic) | H2O + O-Phospho-L-serine → Phosphate + L-Serine | periplasm | 3.1.3.3 | aphA | -
Sarcosine oxidase | H2O + O2 + Sarcosine → Formaldehyde + Glycine + Hydrogen peroxide | cytosol | 1.5.3.1 | solA | -
D-serine deaminase | D-Serine → Ammonium + Pyruvate | cytosol | 4.3.1.18 | dsdA | -
L-threonine dehydrogenase | NAD+ + L-Threonine → L-2-Amino-3-oxobutanoate + H+ + NADH | cytosol | 1.1.1.103 | tdh | -

Genes: ydfG, glyA, garK, kbl, solA, serA, serC, serB, aphA, dsdA, sdaB, sdaA, tnaA, tdh

Subsystem: Glycine and Serine Metabolism